Possible Homo sapiens genes, matched automatically to the figure's text: LATS2, LATS1, RHO, SRC, STAT3

Caption: YAP/TAZ promote the expression of pro-angiogenic molecules such as VEGF and Ang-2, leading to the development of a structurally and functionally abnormal tumor vasculature. A positive feedback loop exists where VEGF itself activates YAP/TAZ in endothelial cells (via cytoskeletal changes and Hippo pathway modulation), reinforcing vascular dysfunction. Meanwhile, hypoxia triggers adaptive responses through HIFs and directly activates YAP signaling via multiple pathways (including HIF-dependent GPRC5A or HIF-independent mevalonate pathways). YAP/TAZ can further enhance HIF-1α stability/activity. In endothelial cells, hypoxia-activated STAT3 collaborates with YAP to boost VEGF/Ang-2 production, perpetuating the formation of immature vessels and driving tumor progression. This feed-forward circuit amplifies VEGF production and endothelial YAP/TAZ activity, resulting further vascular abnormalities and hypoxic milieu restrict cytotoxic T cell infiltration and foster an immune-excluded, ‘cold’ TME. Created in BioRender. Kim, H. (2025) https://BioRender.com/fu7lm3a
Paper: The multifaceted role of YAP in the tumor microenvironment and its therapeutic implications in cancer. Hyung-Sik Kim, et al. Exp Mol Med. 2025 Oct;57(10). PMC12586452, F4
Pathway figure: YAP/TAZ–hypoxia–angiogenesis axis in tumor vascular dysfunction
